Candidate Homo sapiens genes, from OCR of the figure and alias matching: IRF3, MYD88, TLR4, STAT3

Caption: Proposed model depicting the impact of PC1/3 knockdown on the activation of TLR4. Yellow droplets in the cell membrane symbolize that KD cells exhibited modifications of their lipid profile. (1) After LPS treatment, TLR4 is internalized in the endosomes to trigger the MYD88-independentsignaling resulting in the activation of IRF-3. (2) As a result, the level of TLR4 at the plasma membrane decreases. (3) In the absence of PC1/3, TLR4 is more quickly re-expressed at the cell surface as symbolized by the clock pictogram, i.e,. 3 h after LPS treatment. These receptors may translocate from endosomal recycling compartment (ERC) where they are stored or from the Golgi apparatus after their synthesis and maturation. (4) TLR4 receptor can be synthesized from a pre-existing pool of messengers. This may support the de novo expression of the receptor at the cell surface or the replenishment ofTLR4 stock in ERC if the receptor translocated from this compartment. (5) The re-expression of TLR4 at the cell surface after 3 h of LPS challenge in PC1/3 KD macrophages leading to a stronger activation of the pro-inflammatory NFKB pathway while the anti-inflammatory STAT3 pathway is downregulated. (6) As a consequence, PC1/3 KD macrophages stimulated with LPS secrete more pro-inflammatory cytokines and antitumor factors. After treatment of PC1/3 KD cells with LPS during 6 h, TLR4 is again internalized, and its amount at the cell surface decreased (). (7) The increase of MYD88 level observed in PC1/3 KD macrophages after 6 h of LPS treatment may compensate the decrease of TLR4 at the cell surface and maintain the activation of the signaling pathway. (8) A clear correlation between protein synthesis and gene expression in KD cells treated with LPS cannot be made. Therefore, another mechanism, such as augmentation of protein half-life or stability may be responsible for this increase. (9) PC1/3 KD cells resist to the inhibitory effect of IL-10 and clearly show a pro-inflammatory response.
Paper: The Role of Proprotein Convertases in the Regulation of the Function of Immune Cells in the Oncoimmune Response. Mélanie Rose, et al. Front Immunol. 2021;12:667850. PMC8117212, F3
Pathway figure: Proprotein Convertases in the Regulation of the Function of Immune Cells in the Oncoimmune Response
